Type: synthetic organic, approved drug

Targets:
- GluA1 [GRIA1] (allosteric modulator, positive, non-selective; pEC50 4.7; human; PMID 11406188)
- GluA2 [GRIA2] (allosteric modulator, positive, non-selective; pEC50 5.7; human; PMID 11406188)
- GluA3 [GRIA3] (allosteric modulator, positive, non-selective; pEC50 4.9; human; PMID 11406188)
- GluA4 [GRIA4] (allosteric modulator, positive, non-selective; pEC50 5.4; human; PMID 11406188)
- Na-Cl symporter [SLC12A3] (inhibitor, inhibition, non-selective; human)

Ligand: cyclothiazide